iRM23NL: Genome-scale metabolic model of Rothia mucilaginosa DSM20746 (BioModels MODEL2310240001): Methane metabolism
Organism: Rothia mucilaginosa ATCC 25296
7 reactions and 8 genes.

1. Acetate kinase (ACKr), EC 2.7.2.1, 2.7.2.15
   Acetate + ATP <-> Acetyl phosphate + ADP  (cytosol)
   Genes: ROTMU0001_RS01130

2. Dihydroxyacetone kinase (DHAK), EC 2.7.1.29
   ATP + Dihydroxyacetone -> ADP + Dihydroxyacetone phosphate + H+  (cytosol)
   Genes: ROTMU0001_RS01360

3. Fructose-bisphosphate aldolase (FBA), EC 4.1.2.13
   D-Fructose 1,6-bisphosphate <-> Dihydroxyacetone phosphate + Glyceraldehyde 3-phosphate  (cytosol)
   Genes: fbaA [ROTMU0001_RS02390]

4. Enolase (ENO), EC 4.2.1.11
   D-Glycerate 2-phosphate <-> H2O + Phosphoenolpyruvate  (cytosol)
   Genes: eno [ROTMU0001_RS07185]

5. Malate dehydrogenase (MDH), EC 1.1.1.299, 1.1.1.37
   L-Malate + NAD+ <-> H+ + NADH + Oxaloacetate  (cytosol)
   Genes: ROTMU0001_RS07830 or cas3g [ROTMU0001_RS00590]

6. Phosphoglycerate mutase (PGM), EC 5.4.2.1, 5.4.2.11, 5.4.2.12
   D-Glycerate 2-phosphate <-> 3-Phospho-D-glycerate  (cytosol)
   Genes: ROTMU0001_RS08870

7. Glycine hydroxymethyltransferase, reversible (GHMT2r), EC 2.1.2.1
   L-Serine + 5,6,7,8-Tetrahydrofolate <-> Glycine + H2O + 5,10-Methylenetetrahydrofolate  (cytosol)
   Genes: glyA [ROTMU0001_RS07260]